Oxidative thiol modifications of GapDH—From cytoprotection to cytotoxicity
Thiol-Based Redox Switches in Eukaryotic Proteins. Nicolas Brandes, et al. Antioxid Redox Signal. 2009 May;11(5):997-1014. PMC2787739, FIG. 3

Oxidative thiol modifications of GapDH—From cytoprotection to cytotoxicity. (A) ROS-mediated inhibition of GapDH re-routes metabolic flux as immediate defense against oxidative insult. Oxidative stress-induced inhibition of GapDH as a central component of glycolysis leads to the rapid re-routing of glucose-6-phosphate into the pentose phosphate pathway (PPP), one of the key routes for NADPH production in the eukaryotic cytoplasm. NADPH serves as electron donor for glutathione reductase and thioredoxin reductase, and is therefore essential to restore and maintain the reducing environment of the cytosol. (B) Model of GapDH/Siah1-signaling cascade-dependent cell death. Exposure of GapDH to RNS causes S-nitrosation of Cys150 in GapDH. S-nitrosation stimulates the interaction between the E3-ubiquitin ligase Siah1 and GapDH. Siah1, which possesses a nuclear localization signal (NLS), escorts GapDH into the nucleus where the association between GapDH and Siah1 appears to stabilize the E3-ligase. This stabilization, in turn, increases the rate of degradation for a set of different target proteins, and ultimately triggers cell death. (C) Model of apoptosis triggered by ROS-mediated GapDH aggregation. Exposure of GapDH to excess ROS leads to the initial disulfide bond formation between either Cys150 and Cys154 (intramolecular disulfide bond) or between two active site cysteines Cys150. The latter leads to extensive conformational changes and exposes additional cysteines (e.g., Cys281) that undergo further intermolecular disulfide bond formation. This results in the accumulation of insoluble aggregates composed of multiple GapDH subunits in the cytosol and the nucleus. The aggregates are either intrinsically cytotoxic or interact with other aggregation-prone proteins (e.g., Aß, tau, α-synuclein) to cause cytotoxicity. For reasons of simplicity, only one subunit of the GapDH tetramer is shown.
